# CDP-ascarylose
KEGG compound C17327

Properties:
Formula: C15H25N3O14P2
Exact mass: 533.0812
Mol weight: 533.32

Reactions:
CDP-4-dehydro-3,6-dideoxy-D-glucose epimer + NADH + H+ <=> CDP-ascarylose + NAD+ (R08709, EC 1.1.1.-)
CDP-4-dehydro-3,6-dideoxy-D-glucose epimer + NADPH + H+ <=> CDP-ascarylose + NADP+ (R08710, EC 1.1.1.-)

Pathways:
O-Antigen nucleotide sugar biosynthesis (map00541)
Metabolic pathways (map01100)
Biosynthesis of nucleotide sugars (map01250)

Modules:
CDP-Asc biosynthesis, Glc-1P => CDP-Asc (M01031)

Classification:
Nucleotide sugars [br08020.html] > Monosaccharides vs nucleotides

Cross-references:
PubChem: 96023691
ChEBI: 81011
J-GLOBAL: J653.506B
